# IFNG+IFNGR1
Organism: Homo sapiens

Ligands in cell-cell communication lists:
- IFNG (Interferon gamma): listed by CellPhoneDB (via LIANA), OmniPath ligrecextra